# Polyoxyl 40 hydrogenated castor oil (NF)
KEGG drug D05563
Also called: Cremophor RH40 (TN)

[Efficacy]
Pharmaceutic aid (emulsifying, surfactant)

[Cross-references]
CAS: 61788-85-0
PubChem: 47207227
